RHEA:31355: dissimilatory dimethyl-sulfide monooxygenase

Enzyme classification: EC 1.14.13.131, dissimilatory dimethyl-sulfide monooxygenase
Equation: dimethyl sulfide + NADH + O2 + H(+) = methanethiol + formaldehyde + NAD(+) + H2O
Left side:
- dimethyl sulfide: CHEBI:17437; formula C2H6S, charge 0; SMILES CSC
- NADH [NADH(2−)]: CHEBI:57945; formula C21H27N7O14P2, charge -2; SMILES NC(=O)C1=CN([C@@H]2O[C@H](COP(=O)([O-])OP(=O)([O-])OC[C@H]3O[C@@H](n4cnc5c(N)ncnc54)[C@H](O)[C@@H]3O)[C@@H](O)[C@H]2O)C=CC1
- O2 [dioxygen]: CHEBI:15379; formula O2, charge 0; SMILES O=O
- H(+) [hydron]: CHEBI:15378; formula H, charge 1; SMILES [H+]
Right side:
- methanethiol: CHEBI:16007; formula CH4S, charge 0; SMILES CS
- formaldehyde: CHEBI:16842; formula CH2O, charge 0; SMILES C=O
- NAD(+) [NAD(1−)]: CHEBI:57540; formula C21H26N7O14P2, charge -1; SMILES NC(=O)c1ccc[n+]([C@@H]2O[C@H](COP(=O)([O-])OP(=O)([O-])OC[C@H]3O[C@@H](n4cnc5c(N)ncnc54)[C@H](O)[C@@H]3O)[C@@H](O)[C@H]2O)c1
- H2O [water]: CHEBI:15377; formula H2O, charge 0; SMILES O
Reaction SMILES (left to right): CSC.NC(=O)C1=CN([C@@H]2O[C@H](COP(=O)([O-])OP(=O)([O-])OC[C@H]3O[C@@H](N4C=NC5=C4N=CN=C5N)[C@H](O)[C@@H]3O)[C@@H](O)[C@H]2O)C=CC1.O=O.[H+]>>CS.[H]C([H])=O.NC(=O)C1=CC=C[N+]([C@@H]2O[C@H](COP(=O)([O-])OP(=O)([O-])OC[C@H]3O[C@@H](N4C=NC5=C4N=CN=C5N)[C@H](O)[C@@H]3O)[C@@H](O)[C@H]2O)=C1.[H]O[H]
Status: approved, chemically balanced.
Gene Ontology function: GO:0018633 dimethyl sulfide monooxygenase activity
Cross-references: MetaCyc RXN-9740; KEGG R09786
Comment: Published in: "Dimethyl sulphoxide and dimethyl sulphide as a carbon, sulphur and energy source for growth of Hyphomicrobium S." De Bont, J.A.M., Van Dijken, J.P. and Harder, W. J. Gen. Microbiol. 127; 315-323 (1981).

Enzymes curated in Swiss-Prot (1 proteins, 1 organisms):
- Hyphomicrobium sulfonivorans: dmoA, Dimethyl-sulfide monooxygenase (E9JFX9; experimental; PMID:21216999)

Literature: PMID:21216999
